Organism: Arabidopsis thaliana
Source: AraCyc 15.0

Reactions in order:
1. a very-long-chain 2,3,4-saturated fatty acyl CoA + malonyl-CoA => a very-long-chain oxoacyl-CoA + CO2 + coenzyme A (EC 2.3.1.199)
   enzyme: AT3G06460.1, encoded by AT3G06460.1; evidence: computational
   enzyme: acyltransferase, encoded by AT2G26250.1, AT5G04530.1, AT3G10280.1, AT2G15090.1, AT2G46720.1, AT3G52160.1, AT2G16280.1, AT2G28630.1, AT5G49070.1, AT4G34250.1, AT1G71160.1, AT1G19440.1; evidence: computational
   enzyme: 3-ketoacyl-CoA synthase, encoded by AT1G25450.1; evidence: experimental, PMID 15277688. Note: Yeast cells expressing CER60 (At1G25450) resulted in an increase of C26, C28 and C30 saturated fatty acids.
   enzyme: 3-ketoacyl-CoA synthase, encoded by AT5G43760.1; evidence: experimental, PMID 15277688. Note: Yeast cells expressing At5G43760 accumulated VLCFAs from 22 to 26 carbons in length.
   enzyme: 3-ketoacyl-CoA synthase, encoded by KCS1 (AT1G01120.1); evidence: experimental, PMID 10074711
   enzyme: very-long-chain 3-ketoacyl-CoA synthase, encoded by AT4G36830.2, AT2G26640.1, AT1G07720.2; evidence: computational
   enzyme: 3-ketoacyl-CoA synthase, encoded by AT1G04220.1; evidence: experimental, PMID 15277688, 18786002. Note: Yeast cells expressing DAISY (At1G04220) accumulated VLCFAs from 22 to 26 carbons in length.
   enzyme: AT3G06470.1, encoded by AT3G06470.1; evidence: computational
   enzyme: 3-ketoacyl-CoA synthase, encoded by FAE1 (AT4G34520.1); evidence: experimental, PMID 11341960
   enzyme: 3-ketoacyl-CoA synthase, encoded by AT4G34510.1; evidence: computational, experimental, PMID 15277688
   enzyme: 3-ketoacyl-CoA synthase, encoded by CER6 (AT1G68530.1); evidence: computational, experimental, PMID 10330468
   enzyme: AT1G75000.1, encoded by AT1G75000.1; evidence: computational
2. a very-long-chain oxoacyl-CoA + NADPH + H+ => a very-long-chain (3R)-3-hydroxyacyl-CoA + NADP+ (EC 1.1.1.330)
   enzyme: oxidoreductase, encoded by AT5G02540.1, AT4G11410.1, AT5G50130.1, AT1G24470.1, AT4G23420.3, AT2G37540.1, AT4G23430.2, AT1G64590.1, AT4G24050.1; evidence: computational
   enzyme: acyltransferase, encoded by AT2G26640.1
   enzyme: very-long-chain 3-keto-acyl synthase, encoded by FAE1 (AT4G34520.1)
   enzyme: very-long-chain 3-oxoacyl-CoA reductase, encoded by KCR1 (AT1G67730.1); evidence: experimental, PMID 19439572
   enzyme: very-long-chain 3-ketoacyl-CoA synthase, encoded by KCS1 (AT1G01120.1)
3. a very-long-chain (3R)-3-hydroxyacyl-CoA => a very-long-chain trans-2,3-dehydroacyl-CoA + H2O (EC 4.2.1.134)
   enzyme: AT5G59770.1, encoded by AT5G59770.1; evidence: computational
   enzyme: very-long-chain 3-hydroxyacyl-CoA dehydratase, encoded by PAS2 (AT5G10480.3); located in endoplasmic reticulum membrane; evidence: experimental, PMID 18799749
   enzyme: very-long-chain 3-ketoacyl-CoA synthase, encoded by KCS1 (AT1G01120.1)
   enzyme: acyltransferase, encoded by AT2G26640.1
   enzyme: very-long-chain 3-keto-acyl synthase, encoded by FAE1 (AT4G34520.1)
4. a very-long-chain trans-2,3-dehydroacyl-CoA + NADPH + H+ => a very-long-chain 2,3,4-saturated fatty acyl CoA + NADP+ (EC 1.3.1.93)
   enzyme: acyltransferase, encoded by AT2G26640.1
   enzyme: enoyl-CoA reductase, encoded by CER10 (AT3G55360.1); evidence: experimental, PMID 14673020
   enzyme: very-long-chain 3-keto-acyl synthase, encoded by FAE1 (AT4G34520.1)
   enzyme: very-long-chain 3-ketoacyl-CoA synthase, encoded by KCS1 (AT1G01120.1)

Genes (42): AT3G06460, KCS10, KCS5, KCS19, KCS14, KCS8, KCS20, KCS1, KCS13, HOS3-1, KCS2, AT3G06470, KCS15, KCS18, KCS9, KCS12, KCS17, KCS21, KCS11, KCS16, KCS6, KCS7, KCS3, AT1G75000, KCS4, AT5G02540, AT4G11410, AT5G50130, KCR2, KCR1, AT4G23420, AT2G37540, Tic32-IVa, AT1G64590, AT4G24050, AT5G59770, PAS2, CER10, AT3G45770, SCP2, AT5G60335, ECH2

The pathway described above is: very long chain fatty acid biosynthesis I

Identifier: PWY-5080
Synonyms: VLCFAs biosynthesis I; VLCFAs biosynthesis
Pathway class: Fatty Acid Biosynthesis
Linked pathways: a long-chain acyl-CoA -> stearate biosynthesis II (bacteria and plants)
Evidence: experimental
References: PMID 11041893, 8190743

Summary:
A significant amount of the fatty acids synthesized in animals by the cytosolic enzyme complex fatty acid synthase (FAS) or taken up by the diet are further elongated into very long chain fatty acids (VLCFAs), which are at least 22 carbons in length. VLCFAs are also important in plants, where they are the main constituents of hydrophobic polymers (such as cuticular waxes, seed oils and membrane sphigolipids) that prevent dessication at the leaf surface and provide stability to pollen grains [PMID 15277688].

VLCFAs are synthesized in the endoplasmic reticulum by sequential addition of C2 moieties from malonyl-CoA to preformed C18 acyl groups derived from the de novo fatty acid biosynthesis pathway. Each elongation cycle is composed of 4 reactions, similar to de novo fatty acid biosynthesis. The cycle includes the condensation of a long-chain acyl-CoA and malonyl-CoA to form a 3-oxoacyl-CoA, reduction to a 3-hydroxyacyl-CoA, dehydration to a trans-2-enoyl-CoA, and a final reduction to yield a chain-elongated fatty acyl-CoA [PMID 16564093].

Unlike in de novo fatty acid biosynthesis, malonyl-CoA rather than a malonyl-[acp] is used in the condensing reaction. The elongation cycle is catalyzed by a membrane-bound enzyme complex, the elongase [PMID 10907783], which is composed of four enzymes, very-long-chain 3-keto-acyl synthase or condensing enzyme [PMID 11341960], 3-ketoacyl-CoA reductase, very-long-chain 3-hydroxyacyl-CoA dehydratase and very-long-chain enoyl-CoA reductase [PMID 15829606].

Substrate and tissue specificity of VLCFAs elongation is determined by the condensing enzyme, which catalyzes the rate-limiting reaction. Both saturated and unsaturated fatty acids are elongated via this pathway. While both NADPH and NADH were shown to be an effective reducing power for the two reduction steps, in many cases NADPH is the 'preferred' reductant (reviewed in [PMID 8190743] and [PMID 16564093]).
